Pathway figure: New Hypothetical Concept in Metabolic Understanding of Cardiac Fibrosis: Glycolysis Combined with TGFB and KLF5 Signaling
Paper: A New Hypothetical Concept in Metabolic Understanding of Cardiac Fibrosis: Glycolysis Combined with TGF-β and KLF5 Signaling. Thanachai Methatham, et al. Int J Mol Sci. 2022 Apr;23(8):4302. PMC9027193, F1

Caption: Cooperation of TGF-β-Smad signaling fibrosis, the glycolysis pathway, and KLF5 as regulators of fibrosis. The stress or injury in the heart upregulates KLF5 and subsequently induces TGF-β. In TGF-β-Smad signaling, TGF-β activates the Smad complex, resulting in an increase in the production of ECM and causing fibrosis. Moreover, HIF-1α may regulate TGF-β in fibrosis development and control the glycolytic enzymes in the glycolysis pathway.
